Candidate Homo sapiens genes, from OCR of the figure and alias matching: TGFBR1, KEAP1, NOX4, MAFK, BACH1, MMP9, VEGFA, HMOX1

Caption: Complex cross-talk between TGF-β/SMAD signaling (shown in blue) and the Nrf2/Keap1 signaling pathway (shown in red) is activated as a result of hyperglycemia and oxidative stress. The already imbalanced redox state in diabetic wound might be further exacerbated by antibiotic-induced oxidative stress. The TGF-β pathway leads to the induction of NADPH oxidase 4 (Nox4), which results in the production of more ROS and increases the intensity and duration of TGF-β signaling. An increase in TGF-β signaling increases AFT3, Bach1 and MafK, which are reported to downregulate the activity of Nrf2. The literature also shows that increasing the activity of the TGF-β signaling pathway via ROS production allows JNK and p38 MAPK (not shown) to lower Nrf2 activity. Increased Nrf2 can also inhibit TGF-β1 function by blocking smad3 activation (not shown). Dysregulation of the expression of these genes results in altered expression and function of various genes, causing persistent inflammation, redox imbalance, and low angiogenesis ultimately causing abberated wound healing process in DFU
Paper: Gene expression analysis of diabetic foot ulcers reveals the potential impact of Levofloxacin on wound healing. Nazia Hassan, et al. Sci Rep. 2026;16(NA). PMC12852655, F7
Pathway figure: Complex cross-talk between TGFB/SMAD signaling (shown in blue) and the Nrf2/Keap1 signaling pathway (shown in red) is activated as a result of hyperglycemia and oxidative stress
